MNXR160116: Very long O-antigen consisting of 100 repeat units group O:8 to lipopolysaccharide ligase

Reaction: Periplasmic lipopolysaccharide group O:8 with a very long O antigen polysaccharide (MNXM1092202) + undecaprenyl diphosphate (MNXM1364680) = Periplasmic O antigen group O:8 polysaccharide with a very long chain length (100 repeat units) (MNXM1092410) + Core oligosaccharide lipid A (MNXM47647)
Not balanced or not checked.

The same reaction in each source database:
- BiGG OA8LVL (Very long O-antigen consisting of 100 repeat units group O:8 to lipopolysaccharide ligase): H+ + Undecaprenyl diphosphate + Periplasmic lipopolysaccharide group O:8 with a very long O antigen polysaccharide = Core oligosaccharide lipid A + Periplasmic O antigen group O:8 polysaccharide with a very long chain length (100 repeat units)
